A mathematical model


Rules and equations
- y = 
- z = 

This is Interpolation_constant (SBML model, repository matthiaskoenig/sbmlutils).



Data interpolator
Description
This is a SBML submodel for interpolation of spreadsheet data.
This file has been produced by Matthias Koenig.
Copyright © 2016 sbmlutils.
Redistribution and use of any part of this model, with or without modification, are permitted provided that the following conditions are met:
Redistributions of this SBML file must retain the above copyright notice, this list of conditions and the following disclaimer.
Redistributions in a different form must reproduce the above copyright notice, this list of conditions and the following disclaimer in the documentation and/or other materials provided with the distribution.